Curated chemical-gene interactions, Comparative Toxicogenomics Database
Organism: Oryctolagus cuniculus

Effects on cell and tissue processes:
- the compound promotes the reaction [Sodium Chloride results in increased tubuloglomerular feedback], in Kidney, Arterioles (PMID 22771768)

Compound: 2-(3,4-dimethoxybenzyl)-7-(1-(1-hydroxyethyl)-4-phenylbutyl)-5-methylimidazo(5,1-f)(1,2,4)triazin-4 (3H)-one (MeSH C539142)
